The rBAT Transport Accessory Protein (rBAT) Family (TC 8.A.9)

Transporter Classification Database family. Class 8: Accessory Factors Involved in Transport; subclass 8.A: Auxiliary transport proteins.

The rBAT (related to b0,+ amino acid transport) proteins have been sequenced from a variety of animals and when expressed in frog oocytes, they cause induction of cationic and neutral amino acid uptake. The ancillary proteins of the SLC3 family of amino acid transporters are esstenial for amino acid transport via the heteromeric SLC7 carriers (Palacín and Kanai 2004). The activities enhanced depend on the cell type. The rBAT and homologous 4F2hc proteins, which like rBAT proteins, stimulate amino acid transport, have 520-690 amino acids and are glycoproteins with a putative hydrophobic TMS and possibly as many as three additional amphipathic TMSs. These proteins are homologous to maltases, α-glucosidases and trehalose 6-P hydrolases. They are probably auxiliary proteins that are required for insertion of or stimulation of the activities of various porters, including some of those of the APC family (TC# 2.A.3). Some of these homologues have been shown to associate with various amino acid porters to form heterodimeric or heterotetrameric protein complexes. Computational analyses have identifies druggable mutations in human rBAT that mediate Cystinuria (Pandey et al. 2020).

The 4F2hc protein is called the cell surface antigen heavy chain, lymphocyte activation antigen and CD98. It activates the cystine/glutamate antiporter (2.A.3.8.5) and other amino acid transporters (Sato et al., 2005). CD98 in intestinal epithelia is an oligomeric and multifunctional protein (Yan et al., 2008). For 4F2hc, functional interaction with LAT1 is mediated by the N-terminal part, comprising the cytoplasmic tail, transmembrane segment and neck, in the absence of the extracellular domain. However, functional association with LAT1 is also supported by the extracellular part of 4F2hc comprising the neck and glycosidase-like domains linked to the complementary part of rBAT (Franca et al. 2005). The ectodomains of rBAT and 4F2hc are fake or non-functional α-glucosidases (Fort et al. 2021). rBAT dictates oligomerization of heteromeric amino acid transporters. For example, system b0,+ is a heterotetramer (b0,+AT-rBAT)2 as is system xC- (xCT-rBAT)2 although xCT-4F2hc does not effectively oligomerize (Fernandez et al., 2006). Nevertheless, a single heterodimer is the functional unit in all cases. The cytoplasmic tail and transmembrane domain of rBAT together play a dominant role in selective functional interaction with b(0,+)AT, whereas the extracellular domain of rBAT appears to facilitate specifically L-cystine uptake (Franca et al. 2005).